Kcnc4 (MGI:MGI:96670)
GO-CAM causal activity model. Organism: Mus musculus.

Annotated activities:
- Kcnc4 acts causally upstream of or within regulation of neurotransmitter secretion [mutant phenotype: PMID 15610163]
Other statements:
- Kcnc4 (located in axon terminus) [direct assay: PMID 15610163]
- Kcnc4 (located in neuromuscular junction) [direct assay: PMID 15610163]